Pathway figure: Function and Mechanism of Jasmonic Acid in Plant Responses to Abiotic and Biotic Stresses
Paper: Function and Mechanism of Jasmonic Acid in Plant Responses to Abiotic and Biotic Stresses. Yun Wang, et al. Int J Mol Sci. 2021 Aug;22(16):8568. PMC8395333, F6

Caption: Jasmonic acid (JA)-mediated drought, salt, and cold stress responses in plants. Under drought, salt, and cold stresses, the JA signaling pathway can be activated. When Oryza sativa encounters drought, expression of OsDREB1 is induced. The interaction of OsbHLH148 with OsJAZ1, along with JA-mediated root hydraulic conductivity and stomatal closure, improves drought tolerance in rice. Induced by the stimulus of salt stress, OsbHLH062 interacts with OsJAZ9, resulting in ion homeostasis and improved salt tolerance. In A. thaliana, cold stress induces the expression of AOS1, AOS2, AOC, and LOX2, which cause JA-Ile epimerization from JA. Furthermore, JA-Ile facilitates the interaction of JAZ with the F-box protein COI1 through ubiquitination to regulate the expression of downstream genes, thereby achieving cold tolerance. Abbreviations: 12-OPDA, 12-oxophytodienoic acid; JA, jasmonic acid; bHLH148, basic helix-loop-helix 148; JAZ, jasmonate zim domain protein; DREB, dehydration-responsive-element-binding; LOX6, 13-lipxoxygenase 6; JA-Ile, jasmonic acid isoleucine; AOS, allene oxide synthase; AOC, allene oxide cyclase; CBF, C repeat binding factor; ICE, inducer of CBF expression; COI1, coronatine insensitive 1. (Redrawn based on []).
